EC 4.2.1.106: bile-acid 7alpha-dehydratase

Reaction catalysed:
- 7alpha,12alpha-dihydroxy-3-oxochol-4-en-24-oyl-CoA = 12alpha-hydroxy-3-oxochola-4,6-dien-24-oyl-CoA + H2O
Other names: BA7 alpha dehydratase
Comments:
- This enzyme, characterized from the gut bacterium Clostridium scindens (previously known as Eubacterium sp. strain VPI 12708), participates in the 7-dehydroxylation process associated with bile acid degradation.
Class: Lyases (EC 4.-.-.-) > Carbon-oxygen lyases (EC 4.2.-.-) > Hydro-lyases (EC 4.2.1.-)
Rhea reactions: 7alpha,12alpha-dihydroxy-3-oxochol-4-en-24-oyl-CoA = 12alpha-hydroxy-3-oxochola-4,6-dien-24-oyl-CoA + H2O (RHEA:10436)
Pathways recorded on its proteins:
- Lipid metabolism; bile acid biosynthesis (1)

Swiss-Prot proteins (1 in 1 organisms):
- Clostridium scindens (strain JCM 10418 / VPI 12708): baiE (P19412)
